Organism: Homo sapiens
Modification: cleavage

Substrates and sites (the sources may list a subunit or partner of the modifying enzyme):
KISS1: Gly118 [HPRD; PMID 12879005]

Enzyme: MMP24
Protein name: Matrix metalloproteinase-24